Candidate Homo sapiens genes, from OCR of the figure and alias matching: PTEN, AKT3, TSC1, TSC2, RHEB, MTOR, TLR2, TLR1, MYD88

Caption: The fold change of the key molecules are showed in the right part of corresponding genes. The arrows are in red if up-regulated, whereas down-regulated ones are in green.
Paper: Immune Signature of Enhanced Functional Avidity CD8+ T Cells in vivo Induced by Vaccinia Vectored Vaccine. Zhidong Hu, et al. Sci Rep. 2017;7:41558. PMC5290741, F5
Pathway figure: Immune Signature of Enhanced Functional Avidity CD8+ T Cells in vivo Induced by Vaccinia Vectored Vaccine
